Menaquinone biosynthesis in Syntrophotalea carbinolica (strain DSM 2380 / NBRC 103641 / GraBd1) (Pelobacter carbinolicus)

Class: Quinol/quinone metabolism

Sub-pathway: menaquinol from 1,4-dihydroxy-2-naphthoate
Step 2 of 2: Ubiquinone/menaquinone biosynthesis C-methyltransferase UbiE, gene ubiE (Pcar_2359), UniProt Q3A209, EC 2.1.1.163, 2.1.1.201
  a 2-demethylmenaquinol + S-adenosyl-L-methionine = a menaquinol + S-adenosyl-L-homocysteine + H(+) [RHEA:42640]
  a 2-methoxy-6-(all-trans-polyprenyl)benzene-1,4-diol + S-adenosyl-L-methionine = a 5-methoxy-2-methyl-3-(all-trans-polyprenyl)benzene-1,4-diol + S-adenosyl-L-homocysteine + H(+) [RHEA:28286]
  Evidence for the pathway: by sequence model
